rno-miR-223-3p
Rattus norvegicus, miRTarBase

Content: experimentally tested microRNA to target interactions; genes are those of the organism named

Repressed targets with strong evidence (2):
- Kcnd2 (potassium voltage-gated channel subfamily D member 2): Luciferase reporter assay, qRT-PCR, Western blot; PMID 27322747
- Igf1r (insulin-like growth factor 1 receptor): ELISA, Luciferase reporter assay, qRT-PCR (site CCUACCCAAACCCUUAACUGACA); PMID 31450504
